Decreased, all-trans retinoic acid (atRA) concentration leads to Disruption, Progenitor cells of second heart field
Key event relationship 2561, AOP-Wiki
Upstream event: Decreased, all-trans retinoic acid (atRA) concentration
Downstream event: Disruption, Progenitor cells of second heart field

Taxa (evidence): mouse, chicken, zebrafish
Life stages: Fetal
Sex: Unspecific

Part of:
- Inhibition of RALDH2 causes reduced all-trans retinoic acid levels, leading to transposition of the great arteries (AOP 436)

Description:
The biological plausibility between the ATRA gradient stimulating the patterning of the SHF is high, because vertebrate embryo-fetal cardiovascular development involves multiple steps and great knowledge is available including the importance of all-trans retinoic acid (ATRA) which has been reviewed in multiple papers (Brade et al., 2018; Duong & Waxman, 2021; Nakajima, 2019; Perl & Waxman, 2019; Stefanovic & Zaffran, 2017; S. Wang & Moise, 2019). As different processes in embryodevelopment benefit from varying levels of ATRA, an ATRA gradient exists which is generated by multiple enzymes that synthesize and degrade ATRA to maintain the preferred balance (Kedishvili, 2013; Menegola et al., 2021; Tonk & Pennings, 2015). In case cells sense high ATRA levels, proteins involved in ATRA degradation or storage are stimulated (STRA6, DHRS3, CRBP1, CRABP2, LRAT, CYP26A1) and proteins involved in ATRA generation are decreased in expression (RBP4, RDH10, ALDH1A2). In case cells sense low ATRA levels, proteins involved in ATRA generation are stimulated (RBP4, RDH10, ALDH1A2) and proteins involved in ATRA degradation or storage are decreased in expression (STRA6, DHRS3, CRBP1, CRABP2, LRAT, CYP26A1) (Duong & Waxman, 2021).
This ATRA gradient during cardiovascular development induces correct patterning of progenitor cells and later correct looping of the heart tube to form a four-chambered heart including formation of the great vessels. In case this gradient is disturbed, cardiovascular developmental defects can occur (Nakajima, 2019; Perl & Waxman, 2019; Sirbu et al., 2020; Stefanovic & Zaffran, 2017).

Biological plausibility:
The evidence for this KER has been studied in chick, zebrafish, and murine studies. The biological plausibility for ATRA involved in second heart field (SHF) patterning and signaling is strong. The human evidence on the other hand is not well known and although evolutionary there are many resemblances across species, there may be differences with human biology.
The second heart field is patterned along an anterior and posterior axis, which is important for consequent predispositioning to specific anatomical parts/occurrences in cardiovascular development. After the initial patterning stages, the size of the cardiac progenitor pool is controlled within the anterior lateral plate mesoderm, ATRA signaling then divides the anterior and posterior SHFs (Keegan et al., 2005; S. Wang & Moise, 2019). High ATRA signaling defines the posterior boundary of the murine second heart field (Ryckebusch et al., 2008a; Sirbu et al., 2008). This is exemplified by the ATRA producing enzyme RALDH, which is expressed in posterior SHF progenitors in mice (Stefanovic et al., 2020).
When comparing species, data from ATRA-deficient mice implied that ATRA signaling primarily affects SHF progenitor differentiation at the arterial and venous poles (Ryckebusch et al., 2008a; Sirbu et al., 2008), while data examining ATRA-deficient zebrafish suggested these embryos have enlarged hearts with an increase in FHF-derived cardiomyocytes (Duong & Waxman, 2021; Waxman et al., 2008).
ATRA signaling promotes expression of Tbx5 within the posterior SHF (de Bono et al., 2018; Duong & Waxman, 2021). Consequently, Tbx5 inhibits Tbx1 in the anterior SHF. Mef2c activation also needs ATRA signaling within the SHF progenitors (P. Li et al., 2010). ATRA signaling represses Fgf8 (Sorrell & Waxman, 2011). ATRA signaling activates Hox genes (Langston & Gudas, 1992; Marshall et al., 1996; Zhang et al., 2000). Hoxa3 expression in the SHF depends on ATRA signaling (Bertrand et al., 2011). Also, Hoxa1 (Ryckebusch et al., 2008a) and Hoxb1 are involved in SHF patterning (Bertrand et al., 2011; Dollé et al., 2010; Hochgreb et al., 2003; P. Li et al., 2010; Moss et al., 1998; Roux et al., 2015; Ryckebusch et al., 2008a; Sirbu et al., 2008; Stefanovic et al., 2020). All these genes are involved in AP patterning.

Empirical evidence:
The evidence for the relationship of ATRA gradient formation and SHF patterning is well established and nicely summarized by Nakajima (2019). The posterior part of the SHF is in need of a strong ATRA signaling that inhibits Tbx1 to define the posterior SHF boundary. Low-weak ATRA signaling stimulates the expression of Tbx1 in the anterior SHF. The anterior SHF consists of progenitors for the formation of the outflow tract (OFT). Additionally, the anterior SHF’s cranial segments consisting of pharyngeal arches 1-2 and are responsible for the formation of the right ventricle and proximal OFT. The anterior SHF’s caudal segments consisting of the pharyngeal arches 3-6 are responsible for distal OFT formation and the ascending aorta (AA). The aortic arch within pharyngeal arch 4 will eventually form the ascending aorta.
Evidence for this relationship mainly comes from knockout studies. Mutations of the Rdh and Raldh2 gene result in phenotypes characterized by prominent myocardial defects as severe ventricular myocardium hypoplasia resulting in embryonic lethality (Brade et al., 2011; el Robrini et al., 2016; Merki et al., 2005; Niederreither et al., 1997, 2001; Sorrell & Waxman, 2011; Stefanovic & Zaffran, 2017; S. Wang & Moise, 2019). These Raldh2 mouse mutant embryos show a disruption of the posterior limit of the SHF starting at E7.5 (Duong & Waxman, 2021; Ryckebusch et al., 2008a; Sirbu et al., 2008).
Excess exposure in human to vitamin A or the analogues (e.g. ATRA), can cause defects including conotruncal and aortic arch artery malformations like great vessel transposition, right ventricle double outlet, and teratology of Fallot (Stefanovic & Zaffran, 2017). This is also observed when rodents were treated with ATRA including transposition of great arteries and patterning defects (Stefanovic & Zaffran, 2017). In vitro experiments confirmed the in vivo observations because cultured SHF progenitors failed to differentiate from the arterial pole of Aldh1a2KO mice (Ryckebusch et al., 2008b).

Uncertainties and inconsistencies:
ATRA levels can also be diminished through a feedback loop by for instance Cyp26. For creating an ATRA gradient, the Cyp26a1 negative feedback loop is critical as was confirmed when coupling in vivo zebrafish studies with mathematical modeling (A. Q. Cai et al., 2012; Duong & Waxman, 2021; Schilling et al., 2012; White et al., 2007).

References:
Bertrand, N., Roux, M., Ryckebüsch, L., Niederreither, K., Dollé, P., Moon, A., Capecchi, M., & Zaffran, S. (2011). Hox genes define distinct progenitor sub-domains within the second heart field. Developmental Biology, 353(2), 266–274. https://doi.org/10.1016/J.YDBIO.2011.02.029
Brade, T., Kumar, S., Cunningham, T. J., Chatzi, C., Zhao, X., Cavallero, S., Li, P., Sucov, H. M., Ruiz-Lozano, P., & Duester, G. (2011). Retinoic acid stimulates myocardial expansion by induction of hepatic erythropoietin which activates epicardial Igf2. Development, 138(1), 139–148. https://doi.org/10.1242/dev.054239
Brade, T., Pane, L. S., Moretti, A., Chien, K. R., & Laugwitz, K.-L. (2018). Embryonic Heart Progenitors and Cardiogenesis. 1–18. https://doi.org/10.1101/cshperspect.a013847
Cai, A. Q., Radtke, K., Linville, A., Lander, A. D., Nie, Q., & Schilling, T. F. (2012). Cellular retinoic acid-binding proteins are essential for hindbrain patterning and signal robustness in zebrafish. Development (Cambridge, England), 139(12), 2150–2155. https://doi.org/10.1242/DEV.077065
de Bono, C., Thellier, C., Bertrand, N., Sturny, R., Jullian, E., Cortes, C., Stefanovic, S., Zaffran, S., Théveniau-Ruissy, M., & Kelly, R. G. (2018). T-box genes and retinoic acid signaling regulate the segregation of arterial and venous pole progenitor cells in the murine second heart field. Human Molecular Genetics, 27(21), 3747–3760. https://doi.org/10.1093/HMG/DDY266
Dollé, P., Fraulob, V., Gallego-Llamas, J., Vermot, J., & Niederreither, K. (2010). Fate of retinoic acid-activated embryonic cell lineages. Developmental Dynamics : An Official Publication of the American Association of Anatomists, 239(12), 3260–3274. https://doi.org/10.1002/DVDY.22479
Duong, T. B., & Waxman, J. S. (2021). Patterning of vertebrate cardiac progenitor fields by retinoic acid signaling. Genesis (New York, N.Y. : 2000), e23458. https://doi.org/10.1002/dvg.23458
el Robrini, N., Etchevers, H. C., Ryckebüsch, L., Faure, E., Eudes, N., Niederreither, K., Zaffran, S., & Bertrand, N. (2016). Cardiac outflow morphogenesis depends on effects of retinoic acid signaling on multiple cell lineages. Developmental Dynamics, 245(3), 388–401. https://doi.org/10.1002/dvdy.24357
Hochgreb, T., Linhares, V. L., Menezes, D. C., Sampaio, A. C., Yan, C. Y. I., Cardoso, W. v., Rosenthal, N., & Xavier-Neto, J. (2003). A caudorostral wave of RALDH2 conveys anteroposterior information to the cardiac field. Development, 130(22), 5363–5374. https://doi.org/10.1242/DEV.00750
Kedishvili, N. Y. (2013). Enzymology of retinoic acid biosynthesis and degradation. Journal of Lipid Research, 54(7), 1744–1760. https://doi.org/10.1194/JLR.R037028
Keegan, B. R., Feldman, J. L., Begemann, G., Ingham, P. W., & Yelon, D. (2005). Retinoic acid signaling restricts the cardiac progenitor pool. Science (New York, N.Y.), 307(5707), 247–249. https://doi.org/10.1126/SCIENCE.1101573
Langston, A. W., & Gudas, L. J. (1992). Identification of a retinoic acid responsive enhancer 3’ of the murine homeobox gene Hox-1.6. Mechanisms of Development, 38(3), 217–227. https://doi.org/10.1016/0925-4773(92)90055-O
Li, P., Pashmforoush, M., & Sucov, H. M. (2010). Retinoic Acid Regulates Differentiation of the Secondary Heart Field and TGFβ-Mediated Outflow Tract Septation. Developmental Cell, 18(3), 480–485. https://doi.org/10.1016/J.DEVCEL.2009.12.019/ATTACHMENT/B413E05D-04E2-4F76-9417-72BF1FD02515/MMC1.PDF
Marshall, H., Morrison, A., Studer, M., Popperl, H., & Krumlauf’, R. (1996). Retinoids and Hox genes. The FASEB Journal, 10(9), 969–978. https://doi.org/10.1096/FASEBJ.10.9.8801179
Menegola, E., Veltman, C. H. J., Battistoni, M., di Renzo, F., Moretto, A., Metruccio, F., Beronius, A., Zilliacus, J., Kyriakopoulou, K., Spyropoulou, A., Machera, K., van der Ven, L. T. M., & Luijten, M. (2021). An adverse outcome pathway on the disruption of retinoic acid metabolism leading to developmental craniofacial defects. Toxicology, 458. https://doi.org/10.1016/J.TOX.2021.152843
Merki, E., Zamora, M., Raya, A., Kawakami, Y., Wang, J., Zhang, X., Burch, J., Kubalak, S. W., Kaliman, P., Belmonte, J. C. I., Chien, K. R., & Ruiz-Lozano, P. (2005). Epicardial retinoid X receptor alpha is required for myocardial growth and coronary artery formation. Proceedings of the National Academy of Sciences of the United States of America, 102(51), 18455–18460. https://doi.org/10.1073/PNAS.0504343102
Moss, J. B., Xavier-Neto, J., Shapiro, M. D., Nayeem, S. M., McCaffery, P., Dräger, U. C., & Rosenthal, N. (1998). Dynamic patterns of retinoic acid synthesis and response in the developing mammalian heart. Developmental Biology, 199(1), 55–71. https://doi.org/10.1006/dbio.1998.8911
Nakajima, Y. (2019). Retinoic acid signaling in heart development. Genesis, 57(7). https://doi.org/10.1002/dvg.23300
Niederreither, K., McCaffery, P., Dräger, U. C., Chambon, P., & Dollé, P. (1997). Restricted expression and retinoic acid-induced downregulation of the retinaldehyde dehydrogenase type 2 (RALDH-2) gene during mouse development. Mechanisms of Development, 62(1), 67–78. https://doi.org/10.1016/S0925-4773(96)00653-3
Niederreither, K., Vermot, J., Messaddeq, N., Schuhbaur, B., Chambon, P., & Dollé, P. (2001). Embryonic retinoic acid synthesis is essential for heart morphogenesis in the mouse. Development (Cambridge, England), 128(7), 1019–1031. https://doi.org/10.1242/dev.128.7.1019
Perl, E., & Waxman, J. S. (2019). Reiterative Mechanisms of Retinoic Acid Signaling during Vertebrate Heart Development. Journal of Developmental Biology, 7(2). https://doi.org/10.3390/jdb7020011
Roux, M., Laforest, B., Capecchi, M., Bertrand, N., & Zaffran, S. (2015). Hoxb1 regulates proliferation and differentiation of second heart field progenitors in pharyngeal mesoderm and genetically interacts with Hoxa1 during cardiac outflow tract development. Developmental Biology, 406(2), 247–258. https://doi.org/10.1016/J.YDBIO.2015.08.015
Ryckebusch, L., Wang, Z., Bertrand, N., Lin, S. C., Chi, X., Schwartz, R., Zaffran, S., & Niederreither, K. (2008a). Retinoic acid deficiency alters second heart field formation. Proceedings of the National Academy of Sciences of the United States of America, 105(8), 2913–2918. https://doi.org/10.1073/PNAS.0712344105
Ryckebusch, L., Wang, Z., Bertrand, N., Lin, S. C., Chi, X., Schwartz, R., Zaffran, S., & Niederreither, K. (2008b). Retinoic acid deficiency alters second heart field formation. Proceedings of the National Academy of Sciences of the United States of America, 105(8), 2913–2918. https://doi.org/10.1073/PNAS.0712344105
Schilling, T. F., Nie, Q., & Lander, A. D. (2012). Dynamics and precision in retinoic acid morphogen gradients. Current Opinion in Genetics & Development, 22(6), 562–569. https://doi.org/10.1016/J.GDE.2012.11.012
Sirbu, I. O., Chiş, A. R., & Moise, A. R. (2020). Role of carotenoids and retinoids during heart development. Biochimica et Biophysica Acta - Molecular and Cell Biology of Lipids, 1865(11). https://doi.org/10.1016/j.bbalip.2020.158636
Sirbu, I. O., Zhao, X., & Duester, G. (2008). Retinoic acid controls heart anteroposterior patterning by down-regulating Isl1 through the Fgf8 pathway. Developmental Dynamics : An Official Publication of the American Association of Anatomists, 237(6), 1627–1635. https://doi.org/10.1002/DVDY.21570
Sorrell, M. R. J., & Waxman, J. S. (2011). Restraint of Fgf8 signaling by retinoic acid signaling is required for proper heart and forelimb formation. Developmental Biology, 358(1), 44–55. https://doi.org/10.1016/J.YDBIO.2011.07.022
Stefanovic, S., Laforest, B., Desvignes, J. P., Lescroart, F., Argiro, L., Maurel-Zaffran, C., Salgado, D., Plaindoux, E., de Bono, C., Pazur, K., Théveniau-Ruissy, M., Béroud, C., Puceat, M., Gavalas, A., Kelly, R. G., & Zaffran, S. (2020). Hox-dependent coordination of mouse cardiac progenitor cell patterning and differentiation. ELife, 9, 1–32. https://doi.org/10.7554/ELIFE.55124
Stefanovic, S., & Zaffran, S. (2017). Mechanisms of retinoic acid signaling during cardiogenesis. Mechanisms of Development, 143, 9–19. https://doi.org/10.1016/j.mod.2016.12.002
Tonk, E. C. M., & Pennings, J. L. A. (2015). An adverse outcome pathway framework for neural tube and axial defects mediated by modulation of retinoic acid homeostasis. Reproductive Toxicology, 55, 104–113. https://doi.org/10.1016/J.REPROTOX.2014.10.008
Wang, S., & Moise, A. R. (2019). Recent insights on the role and regulation of retinoic acid signaling during epicardial development. Genesis, 57(7). https://doi.org/10.1002/dvg.23303
Waxman, J. S., Keegan, B. R., Roberts, R. W., Poss, K. D., & Yelon, D. (2008). Hoxb5b acts downstream of retinoic acid signaling in the forelimb field to restrict heart field potential in zebrafish. Developmental Cell, 15(6), 923–934. https://doi.org/10.1016/J.DEVCEL.2008.09.009
White, R. J., Nie, Q., Lander, A. D., & Schilling, T. F. (2007). Complex regulation of cyp26a1 creates a robust retinoic acid gradient in the zebrafish embryo. PLoS Biology, 5(11), 2522–2533. https://doi.org/10.1371/JOURNAL.PBIO.0050304
Zhang, F., Nagy Kovács, E., & Featherstone, M. S. (2000). Murine hoxd4 expression in the CNS requires multiple elements including a retinoic acid response element. Mechanisms of Development, 96(1), 79–89. https://doi.org/10.1016/S0925-4773(00)00377-4